MNXR149430: type 1 galactoside alpha-(1,2)-fucosyltransferase

Reaction: GDP + Monofucosyllactoisooctaosylceramide = para-isopropylaniline + GDP-L-fucose
Not balanced or not checked.
Compounds:
- GDP (MNXM1103287; keggG:G10620)
- Monofucosyllactoisooctaosylceramide (MNXM736116; keggG:G04561)
- para-isopropylaniline (MNXM159203; chebi:43405), C9H13N, charge 0, SMILES CC(C)C1=CC=C(N)C=C1
- GDP-L-fucose (MNXM731357; keggG:G10615)
EC numbers: 2.4.1.69 (type 1 galactoside alpha-(1,2)-fucosyltransferase)

The same reaction in each source database:
- KEGG R06085: GDP-L-fucose + iso-nLc8Cer <=> GDP + Monofucosyllactoisooctaosylceramide
